# mediator of RNA polymerase II transcription subunit 4
KEGG ortholog K15146
Symbol: MED4

Pathways:
- Thyroid hormone signaling pathway (map04919)

Functional classification:
- KEGG Orthology (KO) > Brite Hierarchies > Protein families: genetic information processing > Transcription machinery
- Transcription machinery > Eukaryotic type > RNA polymerase II system > Mediator complex > Middle

Genes in model organisms:
- Homo sapiens (human): MED4
- Mus musculus (house mouse): Med4
- Drosophila melanogaster (fruit fly): MED4
- Caenorhabditis elegans (nematode): mdt-4
- Saccharomyces cerevisiae (budding yeast): MED4
- Rattus norvegicus (rat): Med4
- Danio rerio (zebrafish): med4, zgc:123294
- Schizosaccharomyces pombe (fission yeast): pmc4

Cross-references:
- GO: 0030374 0042809 0046966

References:
- Kang JS et al. The structural and functional organization of the yeast mediator complex. J Biol Chem 276:42003-10 (2001) PMID:11555651
